SynGO synapse annotation of Fabp5
GO-CAM causal activity model. Organism: Mus musculus.
Rationale: Figure 3: synaptic localization of FABP5 was investigated in the dorsal raphe nucleus (DRn) of wildtype and FABP5 knockout mice using postembedding immunogold electron microscopy. Gold particles were observed in knockouts, so authors relied on statistical testing to conclude subcellular localization of FABP5. Cytoplasmic FABP5 was observed in postsynapse and postsynaptic density, but not at the presynapse (when compared to knockouts).. Experimental description: M&M: "Immunofluorescence and Electron Microscopy. DRn sections (30-50 μm) from wild-type and FABP5 KO mice were processed with rabbit anti-FABP5 at 1:500 dilution for immunofluorescence and electron microscopy analysis." antibody: "FABP5 antibody (Biovendor RD184060100, RRID: AB-344491)"

Annotated activities:
1. activity of Fabp5 [electron microscopy, immunodetection assay, knockout: PMID 29531087]
   occurs in: postsynaptic density, intracellular component (part of glutamatergic synapse (part of brainstem)) [PMID 29531087]

Gene products: Fabp5